Pyridoxine 5'-phosphate biosynthesis in Psychromonas ingrahamii (strain DSM 17664 / CCUG 51855 / 37)

Class: Cofactor biosynthesis

Sub-pathway: pyridoxine 5'-phosphate from D-erythrose 4-phosphate
Step 1 of 5: D-erythrose-4-phosphate dehydrogenase, gene epd (Ping_1771), UniProt A1SVN9, EC 1.2.1.72
  D-erythrose 4-phosphate + NAD(+) + H2O = 4-phospho-D-erythronate + NADH + 2 H(+) [RHEA:12056]
  Location: Cytoplasm
  Evidence for the pathway: by sequence model
Step 2 of 5: Erythronate-4-phosphate dehydrogenase, gene pdxB (Ping_1994), UniProt A1SW94, EC 1.1.1.290
  4-phospho-D-erythronate + NAD(+) = (R)-3-hydroxy-2-oxo-4-phosphooxybutanoate + NADH + H(+) [RHEA:18829]
  Location: Cytoplasm
  Evidence for the pathway: by sequence model
